MNXR158911: (3R)-3-Hydroxyoctadecanoyl-[acyl-carrier-protein] hydro-lyase

Reaction: Trans Octadec 2 enoyl acyl carrier protein + H2O = 3R 3 Hydroxyoctadecanoyl acyl carrier protein
Not balanced or not checked.

The same reaction in each source database:
- BiGG HODHL8m ((3R)-3-Hydroxyoctadecanoyl-[acyl-carrier-protein] hydro-lyase): H2O H2O + Trans Octadec 2 enoyl acyl carrier protein C18H33OX = 3R  3 Hydroxyoctadecanoyl acyl carrier protein
